14,15-dihydroxyeicosatrienoic acid
Mus musculus, Comparative Toxicogenomics Database, MeSH C107016

Interactions in context:
- [Arsenites results in increased expression of and results in increased activity of EPHX2 protein] which results in increased abundance of 14,15-dihydroxyeicosatrienoic acid (PMID 22680237)
- EPHX2 gene mutant form inhibits the reaction [Lipopolysaccharides results in increased abundance of 14,15-dihydroxyeicosatrienoic acid] (PMID 19896470)
- EPHX2 gene mutant form promotes the reaction [[Lipopolysaccharides co-treated with Aspirin] results in decreased abundance of 14,15-dihydroxyeicosatrienoic acid] (PMID 19896470)
- EPHX2 gene mutant form promotes the reaction [[Lipopolysaccharides co-treated with MK-886] results in decreased abundance of 14,15-dihydroxyeicosatrienoic acid] (PMID 19896470)

Effects on cell and tissue processes:
- EPHX1 gene mutant form promotes the reaction [[EPHX2 gene mutant form results in decreased epoxide metabolic process] which results in decreased chemical synthesis of 14,15-dihydroxyeicosatrienoic acid], in Serum (PMID 29298899)
- [EPHX2 gene mutant form results in decreased epoxide metabolic process] which results in decreased chemical synthesis of 14,15-dihydroxyeicosatrienoic acid, in Serum (PMID 29298899)
- [Docosahexaenoic Acids affects oxylipin metabolic process] which results in decreased abundance of 14,15-dihydroxyeicosatrienoic acid, in Plasma (PMID 26219414)
